Regulated entity: MEX3A
Type: protein
Organism: Homo sapiens
Identifier: A1L020
Protein name: RNA-binding protein MEX3A

Curated causal relations that act on it:
- Ub:E2 (complex: E2 conjugating enzyme, Ubiquitin) up-regulates the activity of MEX3A by ubiquitination.
  Evidence (PMID 34199813; Homo sapiens): The ubiquitination process is mediated sequentially by three classes of enzymes consisting of a Ub-activating enzyme E1, a Ub-conjugating enzyme E2, and a Ub ligase E3. Ub is first activated by E1 in an adenosine 5′-triphosphate (ATP)-dependent manner t